Pathway figure: The SL-dependent branching inhibition pathway in rice
Paper: Contribution of Strigolactones to the Inhibition of Tiller Bud Outgrowth under Phosphate Deficiency in Rice. Mikihisa Umehara, et al. Plant Cell Physiol. 2010 Jul;51(7):1118-1126. PMC2900824, F1
Possible Homo sapiens genes, matched automatically to the figure's text: HTD2, CHRFAM7A, ALDH3A2

Caption: The SL-dependent branching inhibition pathway in rice. D17/HTD1, D10 and D27 participate in SL synthesis. The role of CYP711A in rice has not been shown, but Arabidopsis CYP711A1/MAX1 has been shown to act downstream of CCDs. D27 is localized to the plastid, but its relative position in the pathway has not been clear. D3 and D14/D88/HTD2 act in a step downstream of SL synthesis. CCD, carotenoid cleavage dioxygenase.
